Reaction: Acetyl-CoA + Serotonin <-> Coenzyme A + N-Acetylserotonin (SABIO-RK)

Homo sapiens: aralkylamine N-acetyltransferase (EC 2.3.1.87), AANAT (Q16613). Source: cAmp regulation of arylalkylamine N-acetyltransferase (AANAT, EC 2.3.1.87): a new cell line (1E7) provides evidence of intracellular AANAT activation (PMID 11313340).
  Acetyl-CoA + Serotonin => N-Acetylserotonin + Coenzyme A; rate law Michaelis-Menten; recombinant; pH 6.8, 30 °C; concentration(Acetyl-CoA) 0.001 M, concentration(Serotonin) 4e-05 to 0.02 M, Km(Serotonin) 0.0013 ± 0.0001 M
  Serotonin + Acetyl-CoA => Coenzyme A + N-Acetylserotonin; rate law Michaelis-Menten; recombinant; pH 6.8, 30 °C; concentration(Serotonin) 4e-05 to 0.02 M, concentration(Acetyl-CoA) 0.001 M, Km(Serotonin) 0.0026 ± 0.00082 M
Oryza sativa: aralkylamine N-acetyltransferase (EC 2.3.1.87).
  Serotonin + Acetyl-CoA => Coenzyme A + N-Acetylserotonin; rate law Michaelis-Menten; recombinant; pH 8.8, 55 °C; concentration(Serotonin) 0 to 0.0005 M, Vmax 5.5e-08 mol s^-1 g^-1, Km(Serotonin) 0.00027 M, concentration(Acetyl-CoA) 0.0005 M
  Serotonin + Acetyl-CoA => Coenzyme A + N-Acetylserotonin; rate law Michaelis-Menten; recombinant; pH 8.8, 45 °C; Km(Serotonin) 0.000371 M, concentration(Acetyl-CoA) 0.0005 M, Vmax/Km(Serotonin) 0.00021 l g^-1 s^-1, Vmax 7.833e-08 mol s^-1 g^-1, concentration(unknown compound) 0.01 mg/ml, concentration(Serotonin) 0.0001 to 0.001 M
Oryza sativa: aralkylamine N-acetyltransferase (EC 2.3.1.87), SNAT1 (Q5KQI6). Source: Molecular cloning of rice serotonin N-acetyltransferase, the penultimate gene in plant melatonin biosynthesis (PMID 22998587).
  Acetyl-CoA + Serotonin => Coenzyme A + N-Acetylserotonin
  values for mutant 83 N-terminal residues deletion, pH 8.8, 30.0 °C: Km(Serotonin) 0.000385 M
Ovis aries: aralkylamine N-acetyltransferase (EC 2.3.1.87), AANAT (Q29495). Source: cAmp regulation of arylalkylamine N-acetyltransferase (AANAT, EC 2.3.1.87): a new cell line (1E7) provides evidence of intracellular AANAT activation (PMID 11313340).
  Acetyl-CoA + Serotonin => N-Acetylserotonin + Coenzyme A; tissue pineal gland; rate law Michaelis-Menten; recombinant; pH 6.8, 30 °C; Km(Serotonin) 0.00031 ± 0.0001 M, concentration(Serotonin) 4e-05 to 0.02 M, concentration(Acetyl-CoA) 0.001 M
Ovis aries: aralkylamine N-acetyltransferase (EC 2.3.1.87), AANAT (Q29495). Source: Arylamine N-acetyltransferase and arylalkylamine N-acetyltransferase in the mammalian pineal gland (PMID 6469990).
  Serotonin + Acetyl-CoA => Coenzyme A + N-Acetylserotonin; tissue pineal gland; pH 6.8, 37 °C; Km(Serotonin) 8.5e-05 ± 1.3e-05 M, Vmax 1.117e-08 ± 7.705e-10 mol s^-1 g^-1, concentration(Acetyl-CoA) 0.001 M
Ovis aries: aralkylamine N-acetyltransferase (EC 2.3.1.87), AANAT (Q29495). Source: Kinetic analysis of the catalytic mechanism of serotonin N-acetyltransferase (EC 2.3.1.87) (PMID 9446620).
  Serotonin + Acetyl-CoA => Coenzyme A + N-Acetylserotonin; rate law Michaelis-Menten; recombinant; pH 6.8, 30 °C; Km(Serotonin) 0.000241 ± 2.7e-05 M, concentration(Serotonin) 5e-05 to 0.001 M, kcat 34 ± 2 s^-1, concentration(Acetyl-CoA) 0.001 M, concentration(unknown compound) 5e-09 to 3e-08 M
Rattus norvegicus: aralkylamine N-acetyltransferase (EC 2.3.1.87), Aanat (Q64666). Source: Arylamine N-acetyltransferase and arylalkylamine N-acetyltransferase in the mammalian pineal gland (PMID 6469990).
  Acetyl-CoA + Serotonin => Coenzyme A + N-Acetylserotonin; tissue pineal gland; pH 6.8, 37 °C; Km(Serotonin) 0.002 ± 0.00026 M, Vmax 2.383e-08 ± 1.668e-09 mol s^-1 g^-1, concentration(Acetyl-CoA) 0.001 M